Biological network representing the schizophrenia p-value ranking
Combining gene expression, demographic and clinical data in modeling disease: a case study of bipolar disorder and schizophrenia. Jan Struyf, et al. BMC Genomics. 2008;9:531-531. PMC2628394, F15

Biological network representing the schizophrenia p-value ranking. The network was generated using Ingenuity Systems Pathway analysis. The darker the red the more significant the correlation with the disease.

Candidate Homo sapiens genes, from OCR of the figure and alias matching: EMX2, SOX9, EIF4E, NR4A3, CEACAM5, HLA-F, RXRA, HIF1A, ABCG2, ANPEP
